STIL: pathway-derived functional interactions
Reactome functional interaction network. Organism: Homo sapiens.

STIL is acted on by [activation] PTCH1, SHH.